# C3G-Crkl-Shp2-Cbl-Egfr complex

Organism: Rattus norvegicus
Source: CORUM
Cell line: PC12 cells
Purification: anti bait coimmunoprecipitation
Reference: PMID 11466412

After EGF treatment, C3G is dephosphorylated and a protein complex that includes C3G/CrkL/Shp2/Cbl/Egfr is formed transiently. Since Cbl from rat was not available in the UniProt database at the time of annotation, the orthologous protein from mouse was used.

Subunits (5):
- Cbl (Cbl proto-oncogene): E3 ubiquitin-protein ligase CBL
- Crkl (CRK like proto-oncogene, adaptor protein): Crk-like protein
- Egfr (epidermal growth factor receptor): Receptor protein-tyrosine kinase 
- Ptpn11 (protein tyrosine phosphatase, non-receptor type 11): Tyrosine-protein phosphatase non-receptor type 11 
- Rapgef1 (Rap guanine nucleotide exchange factor 1): C3G protein

Functions: transmembrane receptor protein tyrosine kinase signaling pathway
